Reaction: 7 NADP(+) (MNXM5) + 2-O-(3'-hydroxy)phytanyl-3-O-phytanyl-sn-glycerol-1-phospho-3'-sn-glycerol (MNXM91389) = 7 NADPH (MNXM738702) + 2-O-(3'-hydroxy)geranyl-3-O-geranyl-sn-glycerol-1-phospho-3'-sn-glycerol (MNXM91917)
Not balanced or not checked.

The same reaction in each source database:
- BiGG: 7 Nicotinamide adenine dinucleotide phosphate + 2-O-(3'-hydroxy)phytanyl-3-O-phytanyl-sn-glycerol-1-phospho-3'-sn-glycerol = 7 H+ + 7 Nicotinamide adenine dinucleotide phosphate - reduced + 2-O-(3'-hydroxy)geranyl-3-O-geranyl-sn-glycerol-1-phospho-3'-sn-glycerol
- ModelSEED: 7 NADPH + 7 H+ + 2-O-(3'-hydroxy)geranyl-3-O-geranyl-sn-glycerol-1-phospho-3'-sn-glycerol = 7 NADP + 2-O-(3'-hydroxy)phytanyl-3-O-phytanyl-sn-glycerol-1-phospho-3'-sn-glycerol

Names: hydroxyarchaetidylglycerol hydrogenase; HATGH

Source identifiers: BiGG HATGH, ModelSEED rxn10554
MetaNetX MNXR100561
